Reaction: D-mannonate (MNXM1045) + NAD(+) (MNXM8) = NADH (MNXM10) + beta-D-fructuronic acid (MNXM731183)
Mass and charge balanced.
Compounds:
- D-mannonate (MNXM1045; chebi:17767), C6H11O7, charge -1, SMILES O=C([O-])[C@@H](O)[C@@H](O)[C@H](O)[C@H](O)CO
- NAD(+) (MNXM8; chebi:57540), C21H26N7O14P2, charge -1, SMILES NC(=O)C1=CC=C[N+]([C@@H]2O[C@H](COP(=O)([O-])OP(=O)([O-])OC[C@H]3O[C@@H](N4C=NC5=C4N=CN=C5N)[C@H](O)[C@@H]3O)[C@@H](O)[C@H]2O)=C1
- NADH (MNXM10; chebi:57945), C21H27N7O14P2, charge -2, SMILES NC(=O)C1=CN([C@@H]2O[C@H](COP(=O)([O-])OP(=O)([O-])OC[C@H]3O[C@@H](N4C=NC5=C4N=CN=C5N)[C@H](O)[C@@H]3O)[C@@H](O)[C@H]2O)C=CC1
- beta-D-fructuronic acid (MNXM731183; chebi:47949), C6H10O7, charge 0, SMILES O=C(O)[C@H]1O[C@](O)(CO)[C@@H](O)[C@@H]1O

The same reaction in each source database:
- BiGG: D-Fructuronate + H+ + Nicotinamide adenine dinucleotide - reduced = D-Mannonate + Nicotinamide adenine dinucleotide
- KEGG: D-Mannonate + NAD+ <=> D-Fructuronate + NADH + H+
- ModelSEED: NAD + D-Mannonate = NADH + H+ + D-Fructuronate

Names: Mannonate oxidoreductase; D-mannonate:NAD+ 5-oxidoreductase; D-Mannonate:NAD+ 5-oxidoreductase; R02454; fructuronate reductase
EC numbers: 1.1.1.57 (fructuronate reductase)
Source identifiers: BiGG MANAO, KEGG R02454, ModelSEED rxn01775
MetaNetX MNXR145528
